Permethrin (part 4 of 5)
Rattus norvegicus, Comparative Toxicogenomics Database, MeSH D026023

- [Permethrin co-treated with DEET] results in increased methylation of PSD3 gene (PMID 33148267)
- [Permethrin co-treated with DEET] results in increased methylation of PSEN1 gene (PMID 33148267)
- [Pyridostigmine Bromide co-treated with DEET co-treated with Permethrin] results in increased expression of PSMB5 mRNA (PMID 28659758)
- [Permethrin co-treated with DEET] results in decreased methylation of PSMD9 gene (PMID 33148267)
- [Permethrin co-treated with DEET] results in decreased methylation of PTCH2 gene (PMID 33148267)
- [Pyridostigmine Bromide co-treated with DEET co-treated with Permethrin] results in increased expression of PTGS1 mRNA (PMID 28659758)
- Matrines inhibits the reaction [Permethrin results in increased expression of PTGS2 protein] (PMID 31621018)
- [Permethrin co-treated with DEET] results in decreased methylation of PTH2R gene (PMID 33148267)
- [Permethrin co-treated with DEET] results in increased methylation of PTPN13 gene (PMID 33148267)
- [Permethrin co-treated with DEET] results in decreased methylation of PTPN14 gene (PMID 33148267)
- [Permethrin co-treated with DEET] results in decreased methylation of PTPRK gene (PMID 33148267)
- [Permethrin co-treated with DEET] affects the methylation of PTPRM gene (PMID 33148267)
- [Permethrin co-treated with DEET] results in increased methylation of PTPRR gene (PMID 33148267)
- [Permethrin co-treated with DEET] results in decreased methylation of QRFPR gene (PMID 33148267)
- [Permethrin co-treated with DEET] results in increased methylation of QSOX1 gene (PMID 33148267)
- [Permethrin co-treated with DEET] results in increased methylation of RAB10 gene (PMID 33148267)
- [Permethrin co-treated with DEET] results in increased methylation of RAB31 gene (PMID 33148267)
- [Permethrin co-treated with DEET] results in increased methylation of RAB8B gene (PMID 33148267)
- [Permethrin co-treated with DEET] results in decreased methylation of RALGAPA2 gene (PMID 33148267)
- [Permethrin co-treated with DEET] results in decreased methylation of RALY gene (PMID 33148267)
- [Permethrin co-treated with DEET] results in decreased methylation of RAPGEF2 gene (PMID 33148267)
- [Permethrin co-treated with DEET] results in increased methylation of RAPGEF4 gene (PMID 33148267)
- [Permethrin co-treated with DEET] affects the methylation of RARB gene (PMID 33148267)
- [Permethrin co-treated with DEET] results in increased methylation of RASGEF1C gene (PMID 33148267)
- [Permethrin co-treated with DEET] results in decreased methylation of RASSF3 gene (PMID 33148267)
- [Permethrin co-treated with DEET] results in increased methylation of RBFOX1 gene (PMID 33148267)
- [Permethrin co-treated with DEET] results in increased methylation of RBM20 gene (PMID 33148267)
- [Permethrin co-treated with DEET] results in decreased methylation of RBM33 gene (PMID 33148267)
- [Permethrin co-treated with DEET] results in decreased methylation of RBMS3 gene (PMID 33148267)
- [Permethrin co-treated with DEET] results in increased methylation of RBMS3 gene (PMID 33148267)
- [Permethrin co-treated with DEET] results in increased methylation of RBPMS gene (PMID 33148267)
- [Permethrin co-treated with DEET] results in increased methylation of RCL1 gene (PMID 33148267)
- [Permethrin co-treated with DEET] results in decreased methylation of REPS1 gene (PMID 33148267)
- [Permethrin co-treated with DEET] results in decreased methylation of RFTN1 gene (PMID 33148267)
- [Permethrin co-treated with DEET] results in decreased methylation of RFX4 gene (PMID 33148267)
- [Permethrin co-treated with DEET] results in decreased methylation of RFX8 gene (PMID 33148267)
- [Permethrin co-treated with DEET] results in decreased methylation of RGL1 gene (PMID 33148267)
- [Permethrin co-treated with DEET] results in increased methylation of RGS12 gene (PMID 33148267)
- [Permethrin co-treated with DEET] results in decreased methylation of RGS6 gene (PMID 33148267)
- [Permethrin co-treated with DEET] results in decreased methylation of RHBDF2 gene (PMID 33148267)
- [Permethrin co-treated with DEET] results in increased methylation of RHOJ gene (PMID 33148267)
- [Permethrin co-treated with DEET] results in decreased methylation of RIC1 gene (PMID 33148267)
- [Permethrin co-treated with DEET] results in increased methylation of RIMBP2 gene (PMID 33148267)
- [Permethrin co-treated with DEET] results in increased methylation of RIMS2 gene (PMID 33148267)
- [Permethrin co-treated with DEET] results in increased methylation of RNF138L1 gene (PMID 33148267)
- [Permethrin co-treated with DEET] results in decreased methylation of RNF144B gene (PMID 33148267)
- [Permethrin co-treated with DEET] results in increased methylation of RNF17 gene (PMID 33148267)
- [Permethrin co-treated with DEET] results in decreased methylation of RNLS gene (PMID 33148267)
- [Permethrin co-treated with DEET] results in increased methylation of ROBO1 gene (PMID 33148267)
- [Permethrin co-treated with DEET] affects the methylation of RORA gene (PMID 33148267)
- [Permethrin co-treated with DEET] results in increased methylation of RPL38 gene (PMID 33148267)
- [Permethrin co-treated with DEET] results in increased methylation of RPS6KC1 gene (PMID 33148267)
- [Permethrin co-treated with DEET] results in decreased methylation of RT1-DMB gene (PMID 33148267)
- [Permethrin co-treated with DEET] results in decreased methylation of RTN4RL1 gene (PMID 33148267)
- [Permethrin co-treated with DEET] results in increased methylation of RUNX1 gene (PMID 33148267)
- [Permethrin co-treated with Estradiol] results in increased expression of S100G mRNA (PMID 15599112)
- [Permethrin co-treated with DEET] results in increased methylation of SACS gene (PMID 33148267)
- [Permethrin co-treated with DEET] results in increased methylation of SALL4 gene (PMID 33148267)
- [Permethrin co-treated with DEET] results in decreased methylation of SAMTOR gene (PMID 33148267)
- [Permethrin co-treated with DEET] results in decreased methylation of SANBR gene (PMID 33148267)
- [Permethrin co-treated with DEET] results in decreased methylation of SAP130 gene (PMID 33148267)
- [Permethrin co-treated with DEET] results in increased methylation of SAP130 gene (PMID 33148267)
- [Permethrin co-treated with DEET] results in decreased methylation of SBF2 gene (PMID 33148267)
- [Permethrin co-treated with DEET] results in increased methylation of SCARB2 gene (PMID 33148267)
- [Pyridostigmine Bromide co-treated with DEET co-treated with Permethrin] results in increased expression of SCD1 mRNA (PMID 28659758)
- [Permethrin co-treated with DEET] results in increased methylation of SCFD2 gene (PMID 33148267)
- [Permethrin co-treated with DEET] results in increased methylation of SCML4 gene (PMID 33148267)
- Permethrin affects the reaction [SCN10A protein results in increased transport of Sodium] (PMID 16051293)
- [Permethrin co-treated with DEET] results in increased methylation of SCN10A gene (PMID 33148267)
- [Pyridostigmine Bromide co-treated with DEET co-treated with Permethrin co-treated with Chlorpyrifos] results in increased activity of SCN11A protein (PMID 29803855)
- [Permethrin co-treated with DEET] results in increased methylation of SCN4A gene (PMID 33148267)
- [Permethrin co-treated with DEET] results in decreased methylation of SCN5A gene (PMID 33148267)
- [Permethrin co-treated with DEET] results in increased methylation of SCOC gene (PMID 33148267)
- [Pyridostigmine Bromide co-treated with DEET co-treated with Permethrin] results in increased expression of SDHB mRNA (PMID 28659758)
- [Permethrin co-treated with DEET] results in increased methylation of SDR16C5 gene (PMID 33148267)
- [Permethrin co-treated with DEET] results in increased methylation of SEC22C gene (PMID 33148267)
- [Permethrin co-treated with DEET] results in decreased methylation of SEC31A gene (PMID 33148267)
- [Pyridostigmine Bromide co-treated with DEET co-treated with Permethrin] results in increased expression of SELENOP mRNA (PMID 28659758)
- [Permethrin co-treated with DEET] results in decreased methylation of SEMA3F gene (PMID 33148267)
- [Permethrin co-treated with DEET] results in decreased methylation of SEMA5A gene (PMID 33148267)
- [Permethrin co-treated with DEET] results in increased methylation of SEMG1 gene (PMID 33148267)
- [Permethrin co-treated with DEET] results in decreased methylation of SERGEF gene (PMID 33148267)
- [Permethrin co-treated with DEET] results in increased methylation of SERPINB11 gene (PMID 33148267)
- [Permethrin co-treated with DEET] results in increased methylation of SERPINH1 gene (PMID 33148267)
- [Permethrin co-treated with DEET] results in increased methylation of SETD1B gene (PMID 33148267)
- [Permethrin co-treated with DEET] results in increased methylation of SF3B1 gene (PMID 33148267)
- [Permethrin co-treated with DEET] results in decreased methylation of SGIP1 gene (PMID 33148267)
- [Permethrin co-treated with DEET] affects the methylation of SGK1 gene (PMID 33148267)
- [Permethrin co-treated with DEET] affects the methylation of SH2D4B gene (PMID 33148267)
- [Permethrin co-treated with DEET] results in decreased methylation of SH3D19 gene (PMID 33148267)
- [Permethrin co-treated with DEET] results in decreased methylation of SH3GL3 gene (PMID 33148267)
- [Permethrin co-treated with DEET] results in increased methylation of SH3KBP1 gene (PMID 33148267)
- [Permethrin co-treated with DEET] results in decreased methylation of SH3RF1 gene (PMID 33148267)
- [Permethrin co-treated with DEET] results in decreased methylation of SH3RF3 gene (PMID 33148267)
- [Permethrin co-treated with DEET] results in increased methylation of SHC4 gene (PMID 33148267)
- [Permethrin co-treated with DEET] results in increased methylation of SHISA6 gene (PMID 33148267)
- [Permethrin co-treated with DEET] results in decreased methylation of SHLD1 gene (PMID 33148267)
- [Permethrin co-treated with DEET] results in increased methylation of SHROOM3 gene (PMID 33148267)
- [Permethrin co-treated with DEET] results in increased methylation of SIK3 gene (PMID 33148267)
- [Permethrin co-treated with DEET] results in increased methylation of SIPA1L3 gene (PMID 33148267)
- [Permethrin co-treated with DEET] results in decreased methylation of SIX2 gene (PMID 33148267)
- [Permethrin co-treated with DEET] results in decreased methylation of SLAIN2 gene (PMID 33148267)
- [Permethrin co-treated with DEET] results in increased methylation of SLC12A8 gene (PMID 33148267)
- [Permethrin co-treated with DEET] results in decreased methylation of SLC15A2 gene (PMID 33148267)
- [Permethrin co-treated with DEET] results in decreased methylation of SLC15A5 gene (PMID 33148267)
- [Permethrin co-treated with DEET] results in decreased methylation of SLC16A6 gene (PMID 33148267)
- [Permethrin co-treated with DEET] results in increased methylation of SLC22A1 gene (PMID 33148267)
- [Permethrin co-treated with DEET] results in increased methylation of SLC22A2 gene (PMID 33148267)
- [Permethrin co-treated with DEET] results in decreased methylation of SLC23A4 gene (PMID 33148267)
- [Permethrin co-treated with DEET] results in decreased methylation of SLC24A2 gene (PMID 33148267)
- [Permethrin co-treated with DEET] results in decreased methylation of SLC24A3 gene (PMID 33148267)
- [Pyridostigmine Bromide co-treated with DEET co-treated with Permethrin] results in increased expression of SLC25A10 mRNA (PMID 28659758)
- [Pyridostigmine Bromide co-treated with DEET co-treated with Permethrin] results in increased expression of SLC25A20 mRNA (PMID 28659758)
- [Permethrin co-treated with DEET] results in decreased methylation of SLC26A8 gene (PMID 33148267)
- [Permethrin co-treated with DEET] results in decreased methylation of SLC28A2 gene (PMID 33148267)
- [Permethrin co-treated with DEET] results in decreased methylation of SLC35E3 gene (PMID 33148267)
- [Permethrin co-treated with DEET] results in increased methylation of SLC35F5 gene (PMID 33148267)
- [Permethrin co-treated with DEET] results in decreased methylation of SLC36A4 gene (PMID 33148267)
- [Permethrin co-treated with DEET] results in decreased methylation of SLC38A1 gene (PMID 33148267)
- [Pyridostigmine Bromide co-treated with DEET co-treated with Permethrin] results in increased expression of SLC38A1 mRNA (PMID 28659758)
- [Permethrin co-treated with DEET] results in decreased methylation of SLC41A3 gene (PMID 33148267)
- [Permethrin co-treated with DEET] results in increased methylation of SLC45A1 gene (PMID 33148267)
- [Permethrin co-treated with DEET] results in increased methylation of SLC5A4B gene (PMID 33148267)
- [Permethrin co-treated with DEET] results in decreased methylation of SLC6A2 gene (PMID 33148267)
- [Permethrin co-treated with DEET] results in increased methylation of SLC6A5 gene (PMID 33148267)
- [Permethrin co-treated with DEET] results in increased methylation of SLC9A2 gene (PMID 33148267)
- [Permethrin co-treated with DEET] results in increased methylation of SLCO1A6 gene (PMID 33148267)
- [Permethrin co-treated with DEET] results in decreased methylation of SLCO1A8 gene (PMID 33148267)
- [Permethrin co-treated with DEET] results in decreased methylation of SLCO2A1 gene (PMID 33148267)
- [Permethrin co-treated with DEET] results in increased methylation of SLCO5A1 gene (PMID 33148267)
- [Permethrin co-treated with DEET] results in decreased methylation of SLIT1 gene (PMID 33148267)
- [Permethrin co-treated with DEET] results in decreased methylation of SLIT3 gene (PMID 33148267)
- [Permethrin co-treated with DEET] results in decreased methylation of SMARCAL1 gene (PMID 33148267)
- [Permethrin co-treated with DEET] results in decreased methylation of SMNDC1 gene (PMID 33148267)
- [Permethrin co-treated with DEET] results in increased methylation of SMOK2A gene (PMID 33148267)
- [Permethrin co-treated with DEET] results in decreased methylation of SMYD2 gene (PMID 33148267)
- [Permethrin co-treated with DEET] results in decreased methylation of SNAP47 gene (PMID 33148267)
- [Permethrin co-treated with DEET] results in increased methylation of SNTG2 gene (PMID 33148267)
- [Permethrin co-treated with DEET] results in decreased methylation of SNX10 gene (PMID 33148267)
- [Permethrin co-treated with DEET] results in decreased methylation of SNX11 gene (PMID 33148267)
- [Permethrin co-treated with DEET] results in decreased methylation of SNX29 gene (PMID 33148267)
- [Permethrin co-treated with DEET] results in decreased methylation of SNX31 gene (PMID 33148267)
- [Permethrin co-treated with DEET] results in increased methylation of SOAT1 gene (PMID 33148267)
- [Pyridostigmine Bromide co-treated with DEET co-treated with Permethrin] results in increased expression of SOD2 mRNA (PMID 28659758)
- [Pyridostigmine Bromide co-treated with DEET co-treated with Permethrin] results in increased expression of SOD3 mRNA (PMID 28659758)
- [Permethrin co-treated with DEET] results in increased methylation of SORBS1 gene (PMID 33148267)
- [Permethrin co-treated with DEET] results in decreased methylation of SOX5 gene (PMID 33148267)
- [Permethrin co-treated with DEET] results in decreased methylation of SOX6 gene (PMID 33148267)
- [Permethrin co-treated with DEET] results in decreased methylation of SP3 gene (PMID 33148267)
- [Permethrin co-treated with DEET] results in decreased methylation of SPAG11A gene (PMID 33148267)
- [Permethrin co-treated with DEET] results in increased methylation of SPATA16 gene (PMID 33148267)
- [Permethrin co-treated with DEET] results in increased methylation of SPDYE4 gene (PMID 33148267)
- [Permethrin co-treated with DEET] results in decreased methylation of SPEN gene (PMID 33148267)
- [Permethrin co-treated with DEET] results in decreased methylation of SPNS3 gene (PMID 33148267)
- [Permethrin co-treated with DEET] results in decreased methylation of SPRED2 gene (PMID 33148267)
- [Permethrin co-treated with DEET] results in decreased methylation of SPTB gene (PMID 33148267)
- [Permethrin co-treated with DEET] results in increased methylation of SPTLC3 gene (PMID 33148267)
- [Pyridostigmine Bromide co-treated with DEET co-treated with Permethrin] results in increased expression of SQSTM1 mRNA (PMID 28659758)
- [Permethrin co-treated with DEET] results in decreased methylation of SREBF2 gene (PMID 33148267)
- [Permethrin co-treated with DEET] results in decreased methylation of SRGAP1 gene (PMID 33148267)
- [Permethrin co-treated with DEET] affects the methylation of SRRM4 gene (PMID 33148267)
- [Pyridostigmine Bromide co-treated with DEET co-treated with Permethrin] results in increased expression of SRXN1 mRNA (PMID 28659758)
- [Permethrin co-treated with DEET] results in increased methylation of ST7 gene (PMID 33148267)
- [Permethrin co-treated with DEET] results in increased methylation of ST8SIA1 gene (PMID 33148267)
- [Permethrin co-treated with DEET] results in decreased methylation of STAB1 gene (PMID 33148267)
- [Permethrin co-treated with DEET] results in decreased methylation of STAMBPL1 gene (PMID 33148267)
- Matrines inhibits the reaction [Permethrin results in decreased expression of STAR mRNA] (PMID 31621018)
- [Permethrin co-treated with DEET] results in decreased methylation of STARD13 gene (PMID 33148267)
- [Permethrin co-treated with DEET] results in increased methylation of STK10 gene (PMID 33148267)
- [Permethrin co-treated with DEET] results in increased methylation of STK32B gene (PMID 33148267)
- [Permethrin co-treated with DEET] results in increased methylation of STK39 gene (PMID 33148267)
- [Permethrin co-treated with DEET] results in decreased methylation of STT3B gene (PMID 33148267)
- [Permethrin co-treated with DEET] results in increased methylation of STX12 gene (PMID 33148267)
- [Permethrin co-treated with DEET] results in decreased methylation of STX16 gene (PMID 33148267)
- [Permethrin co-treated with DEET] results in decreased methylation of SULT2A1 gene (PMID 33148267)
- [Pyridostigmine Bromide co-treated with DEET co-treated with Permethrin] results in increased expression of SURF1 mRNA (PMID 28659758)
- [Permethrin co-treated with DEET] results in decreased methylation of SUSD6 gene (PMID 33148267)
- [Permethrin co-treated with DEET] results in decreased methylation of SYBU gene (PMID 33148267)
- [Permethrin co-treated with DEET] results in increased methylation of SYN3 gene (PMID 33148267)
- [Permethrin co-treated with DEET] results in decreased methylation of SYNM gene (PMID 33148267)
- [Permethrin co-treated with DEET] results in decreased methylation of SYT11 gene (PMID 33148267)
- [Permethrin co-treated with DEET] results in increased methylation of SYT12 gene (PMID 33148267)
- [Permethrin co-treated with DEET] results in increased methylation of SYT15 gene (PMID 33148267)
- [Permethrin co-treated with DEET] affects the methylation of SYT7 gene (PMID 33148267)
- [Permethrin co-treated with DEET] results in decreased methylation of SYT9 gene (PMID 33148267)
- [Permethrin co-treated with DEET] results in decreased methylation of TARBP1 gene (PMID 33148267)
- [Permethrin co-treated with DEET] results in decreased methylation of TBATA gene (PMID 33148267)
- [Permethrin co-treated with DEET] results in decreased methylation of TBC1D1 gene (PMID 33148267)
- [Permethrin co-treated with DEET] results in decreased methylation of TBC1D31 gene (PMID 33148267)
- [Permethrin co-treated with DEET] results in increased methylation of TBX15 gene (PMID 33148267)
- [Permethrin co-treated with DEET] results in decreased methylation of TCF12 gene (PMID 33148267)
- [Permethrin co-treated with DEET] results in decreased methylation of TCF4 gene (PMID 33148267)
- [Permethrin co-treated with DEET] results in increased methylation of TCP10B gene (PMID 33148267)
- [Permethrin co-treated with DEET] results in increased methylation of TDPOZ1-PS4 gene (PMID 33148267)
- [Permethrin co-treated with DEET] results in decreased methylation of TDRD9 gene (PMID 33148267)
- [Permethrin co-treated with DEET] results in increased methylation of TEAD4 gene (PMID 33148267)
- [Permethrin co-treated with DEET] affects the methylation of TENM2 gene (PMID 33148267)
- [Permethrin co-treated with DEET] results in increased methylation of TENM3 gene (PMID 33148267)
- [Permethrin co-treated with DEET] results in increased methylation of TET3 gene (PMID 33148267)
- [Permethrin co-treated with DEET] results in decreased methylation of TEX15 gene (PMID 33148267)
- [Permethrin co-treated with DEET] results in increased methylation of TEX35 gene (PMID 33148267)
- [Permethrin co-treated with DEET] results in decreased methylation of TFAP2D gene (PMID 33148267)
- [Permethrin co-treated with DEET] results in increased methylation of TGFA gene (PMID 33148267)
- Dietary Fats promotes the reaction [Permethrin results in increased expression of TGFB1 protein] (PMID 34224971)
- Permethrin promotes the reaction [Dietary Fats results in increased expression of TGFB1 protein] (PMID 34224971)
- Permethrin results in decreased expression of and results in decreased activity of TH protein (PMID 15461254)
- [Permethrin co-treated with DEET] affects the methylation of THRB gene (PMID 33148267)
- [Permethrin co-treated with DEET] results in increased methylation of THSD7A gene (PMID 33148267)
- [Permethrin co-treated with DEET] results in decreased methylation of TIMD2 gene (PMID 33148267)
- [Permethrin co-treated with DEET] results in decreased methylation of TINAGL1 gene (PMID 33148267)
- [Permethrin co-treated with DEET] results in decreased methylation of TMC1 gene (PMID 33148267)
- [Permethrin co-treated with DEET] results in increased methylation of TMEFF2 gene (PMID 33148267)
- [Permethrin co-treated with DEET] results in decreased methylation of TMEM117 gene (PMID 33148267)
- [Permethrin co-treated with DEET] results in decreased methylation of TMEM132D gene (PMID 33148267)
- [Permethrin co-treated with DEET] results in increased methylation of TMEM135 gene (PMID 33148267)
- [Permethrin co-treated with DEET] results in decreased methylation of TMEM150C gene (PMID 33148267)
- [Permethrin co-treated with DEET] results in decreased methylation of TMEM158 gene (PMID 33148267)
- [Permethrin co-treated with DEET] results in decreased methylation of TMEM201 gene (PMID 33148267)
- [Permethrin co-treated with DEET] results in decreased methylation of TMEM232 gene (PMID 33148267)
- [Permethrin co-treated with DEET] results in increased methylation of TMEM260 gene (PMID 33148267)
- [Permethrin co-treated with DEET] results in decreased methylation of TMPRSS11A gene (PMID 33148267)
- [Permethrin co-treated with DEET] results in decreased methylation of TMPRSS11G gene (PMID 33148267)
- Dietary Fats promotes the reaction [Permethrin results in increased expression of TNF protein] (PMID 34224971)
- Permethrin promotes the reaction [Dietary Fats results in increased expression of TNF protein] (PMID 34224971)
- [Pyridostigmine Bromide co-treated with DEET co-treated with Permethrin] results in increased expression of and results in increased secretion of TNF protein (PMID 28659758)
- [Permethrin co-treated with DEET] results in increased methylation of TNFAIP8 gene (PMID 33148267)
- [Permethrin co-treated with DEET] results in increased methylation of TNFAIP8L2 gene (PMID 33148267)
- [Permethrin co-treated with DEET] results in decreased methylation of TNFRSF19 gene (PMID 33148267)
- [Permethrin co-treated with DEET] results in increased methylation of TNFSF4 gene (PMID 33148267)
- Dietary Fats promotes the reaction [Permethrin results in increased expression of TNNI3 protein] (PMID 34224971)
- [Permethrin co-treated with DEET] results in decreased methylation of TNS1 gene (PMID 33148267)
- [Permethrin co-treated with DEET] results in decreased methylation of TOX2 gene (PMID 33148267)
- [Pyridostigmine Bromide co-treated with DEET co-treated with Permethrin] results in increased expression of TP53 protein (PMID 12587291)
- [Permethrin co-treated with DEET] results in decreased methylation of TP73 gene (PMID 33148267)
- [Permethrin co-treated with DEET] results in decreased methylation of TPCN1 gene (PMID 33148267)
- [Permethrin co-treated with DEET] results in decreased methylation of TPH2 gene (PMID 33148267)
- [Permethrin co-treated with DEET] results in decreased methylation of TPM1 gene (PMID 33148267)
- [Permethrin co-treated with DEET] results in decreased methylation of TRA2B gene (PMID 33148267)
- [Permethrin co-treated with DEET] results in increased methylation of TRABD2B gene (PMID 33148267)
- [Permethrin co-treated with DEET] results in increased methylation of TRAF3 gene (PMID 33148267)
- [Permethrin co-treated with DEET] results in decreased methylation of TRAK1 gene (PMID 33148267)
- [Permethrin co-treated with DEET] results in decreased methylation of TRAM1L1 gene (PMID 33148267)
- [Permethrin co-treated with DEET] results in increased methylation of TRIM16 gene (PMID 33148267)
- [Permethrin co-treated with DEET] affects the methylation of TRIM9 gene (PMID 33148267)
- [Permethrin co-treated with DEET] affects the methylation of TRIO gene (PMID 33148267)
- [Permethrin co-treated with DEET] results in decreased methylation of TRPC4 gene (PMID 33148267)
- [Permethrin co-treated with DEET] results in increased methylation of TRPM8 gene (PMID 33148267)
- [Permethrin co-treated with DEET] results in increased methylation of TSPAN5 gene (PMID 33148267)
- [Permethrin co-treated with DEET] results in decreased methylation of TTC28 gene (PMID 33148267)
- [Permethrin co-treated with DEET] results in increased methylation of TTC3 gene (PMID 33148267)
- [Permethrin co-treated with DEET] results in increased methylation of TTC7B gene (PMID 33148267)
- [Permethrin co-treated with DEET] results in decreased methylation of TTC8 gene (PMID 33148267)
- [Permethrin co-treated with DEET] results in decreased methylation of TTF2 gene (PMID 33148267)
- [Permethrin co-treated with DEET] results in increased methylation of TUBA1A gene (PMID 33148267)
- [Permethrin co-treated with DEET] results in decreased methylation of TUBA3A gene (PMID 33148267)
- [Permethrin co-treated with DEET] results in increased methylation of TUBGCP4 gene (PMID 33148267)
- [Pyridostigmine Bromide co-treated with DEET co-treated with Permethrin] results in increased expression of TXNRD1 mRNA (PMID 28659758)
- [Pyridostigmine Bromide co-treated with DEET co-treated with Permethrin] results in increased expression of TXNRD2 mRNA (PMID 28659758)
- [Permethrin co-treated with DEET] results in increased methylation of UBA6 gene (PMID 33148267)
- [Permethrin co-treated with DEET] results in decreased methylation of UBAP2 gene (PMID 33148267)
- [Permethrin co-treated with DEET] results in decreased methylation of UBE2V2 gene (PMID 33148267)
- [Permethrin co-treated with DEET] results in increased methylation of UBR3 gene (PMID 33148267)
- [Permethrin co-treated with DEET] results in increased methylation of UCP1 gene (PMID 33148267)
- [Pyridostigmine Bromide co-treated with DEET co-treated with Permethrin] results in increased expression of UCP1 mRNA (PMID 28659758)
